MNXR199526: reaction in the MetaNetX namespace

Reaction: fructosylglycine (MNXM1103593) + H2O (WATER) = aldehydo-D-glucose (MNXM1364062) + glycine (MNXM29)
Mass and charge balanced.

The same reaction in each source database:
- MetaCyc RXN-22776: aldehydo-D-glucose + glycine => N-(1-deoxy-D-fructos-1-yl)glycine + H2O
